MNXR207181: reaction in the MetaNetX namespace

Reaction: glycochenodeoxycholate (MNXM1560588) [side 1] + 2 Na(+) (MNXM27) [side 1] = glycochenodeoxycholate (MNXM1560588) [side 2] + 2 Na(+) (MNXM27) [side 2]
Mass and charge balanced. Transport between compartments.
Compounds:
- glycochenodeoxycholate (MNXM1560588; vmhM:dgchol), C26H43NO5, charge 0, SMILES C[C@H](CCC(O)=NCC(=O)O)[C@H]1CC[C@H]2C3[C@H](O)C[C@@H]4C[C@H](O)CCC4(C)[C@H]3CCC12C
- Na(+) (MNXM27; chebi:29101), Na, charge 1, SMILES [Na+]

The same reaction in each source database:
- VMH r1498: 2 Sodium [extracellular] + glycochenodeoxycholate [extracellular] => 2 Sodium [cytosol] + glycochenodeoxycholate [cytosol]
